Equation: D-mannonate + NAD(+) = keto-D-tagaturonate + NADH + H(+)
Left side:
- D-mannonate: CHEBI:17767; formula C6H11O7, charge -1; SMILES O=C([O-])[C@@H](O)[C@@H](O)[C@H](O)[C@H](O)CO
- NAD(+) [NAD(1−)]: CHEBI:57540; formula C21H26N7O14P2, charge -1; SMILES NC(=O)c1ccc[n+]([C@@H]2O[C@H](COP(=O)([O-])OP(=O)([O-])OC[C@H]3O[C@@H](n4cnc5c(N)ncnc54)[C@H](O)[C@@H]3O)[C@@H](O)[C@H]2O)c1
Right side:
- keto-D-tagaturonate [D-tagaturonate]: CHEBI:17886; formula C6H9O7, charge -1; SMILES O=C([O-])[C@@H](O)[C@H](O)[C@H](O)C(=O)CO
- NADH [NADH(2−)]: CHEBI:57945; formula C21H27N7O14P2, charge -2; SMILES NC(=O)C1=CN([C@@H]2O[C@H](COP(=O)([O-])OP(=O)([O-])OC[C@H]3O[C@@H](n4cnc5c(N)ncnc54)[C@H](O)[C@@H]3O)[C@@H](O)[C@H]2O)C=CC1
- H(+) [hydron]: CHEBI:15378; formula H, charge 1; SMILES [H+]
Reaction SMILES (left to right): O=C([O-])[C@@H](O)[C@@H](O)[C@H](O)[C@H](O)CO.NC(=O)C1=CC=C[N+]([C@@H]2O[C@H](COP(=O)([O-])OP(=O)([O-])OC[C@H]3O[C@@H](N4C=NC5=C4N=CN=C5N)[C@H](O)[C@@H]3O)[C@@H](O)[C@H]2O)=C1>>O=C([O-])[C@@H](O)[C@H](O)[C@H](O)C(=O)CO.NC(=O)C1=CN([C@@H]2O[C@H](COP(=O)([O-])OP(=O)([O-])OC[C@H]3O[C@@H](N4C=NC5=C4N=CN=C5N)[C@H](O)[C@@H]3O)[C@@H](O)[C@H]2O)C=CC1.[H+]
Status: approved, chemically balanced.

Literature: PMID:14401695

Enzyme classification: EC 1.1.1.57, fructuronate reductase
Rhea entry RHEA:51652.
